References for The TRP-PK1 Channel, derived from the 4th TMS of TRPV4 (TRP-PK1) Family (TC 1.D.122)

Yu, Z., , J. Li, , J. Zhu, , M. Zhu, , F. Jiang, , J. Zhang, , Z. Li, , M. Zhong, , J.B. Kaye, , J. Du, , and B. Shen,. (2014). A synthetic transmembrane segment derived from TRPV4 channel self-assembles into potassium-like channels to regulate vascular smooth muscle cell membrane potential. J Mater Chem B 2: 3809-3818.